Kinetic measurements of one enzymatic reaction
Escherichia coli: diaminopropionate ammonia-lyase (EC 4.3.1.15), ygeX (P66899). Source: Gene cloning, purification, and characterization of 2,3-diaminopropionate ammonia-lyase from Escherichia coli (PMID 12596860).
  forward direction; recombinant; pH 7.8, 37 °C; Km(D-2,3-Diaminopropanoate) 0.0001 M, Vmax/Km(D-2,3-Diaminopropanoate) 8 l g^-1 s^-1, Vmax 0.0008 mol s^-1 g^-1
Salmonella typhimurium: diaminopropionate ammonia-lyase (EC 4.3.1.15), dpaL (P40817). Source: Gene cloning, purification, and characterization of 2,3-diaminopropionate ammonia-lyase from Escherichia coli (PMID 12596860).
  forward direction

Reaction: H2O + D-2,3-Diaminopropanoate <-> Pyruvate + 2 NH3 (SABIO-RK)